CaM-KIV
Homo sapiens, Phospho.ELM

Substrates and sites (5):
- EP300 (EP300 lysine acetyltransferase): S24 KRPKLSSPALSASASDGTDFG; PMID 12590608
- HDAC5 (histone deacetylase 5): S259 RDDFPLRKTASEPNLKVRSRL; S498 PRHRPLSRTQSSPLPQSPQAL; PMID 11081517
- CREB1 (cAMP responsive element binding protein 1): S133 KRREILSRRPSYRKILNDLSS; PMID 7958915
- HDAC4 (histone deacetylase 4): S467 RQHRPLGRTQSAPLPQNAQAL; S632 GGHRPLSRAQSSPASATFPVS; PMID 11470791
- CREBBP (CREB binding lysine acetyltransferase): S302 GVNPQLASKQSMVNSLPTFPT; PMID 11970865
